Metastatic Progression of Osteosarcomas: A Review of Current Knowledge of Environmental versus Oncogenic Drivers
Metastatic Progression of Osteosarcomas: A Review of Current Knowledge of Environmental versus Oncogenic Drivers. Guillaume Anthony Odri, et al. Cancers (Basel). 2022 Jan;14(2):360. PMC8774233, F2

Effectors of the Hippo pathway, YAP/TAZ, are at the core of the epithelial–mesenchymal transition (EMT) regulation. Their nuclear translocation and transcriptional activities depend on microenvironment cues and the multiple signaling pathways that integrate these signals to induce cell adaptation. YAP/TAZ, in turn, modulate the expression of genes and activity of signaling pathways involved in the EMT.

Automatic matches of the figure's words to Homo sapiens gene names (unchecked): RHO, JAG1, RBPJ, MSLN, ZEB1, MMP7, TWIST1, CDH1, MT-CO2, SOX9
Automatic matches of the figure's words to Mus musculus gene names (unchecked): Rho, Jag1, Rbpj, Notch2, Msln, Zeb1, Mmp7, Twist1, Cdh1, mt-Co2, Sox9
